Pyridoxal 5'-phosphate salvage in Aeromonas hydrophila subsp. hydrophila (strain ATCC 7966 / DSM 30187 / BCRC 13018 / CCUG 14551 / JCM 1027 / KCTC 2358 / NCIMB 9240 / NCTC 8049)

Class: Cofactor metabolism

Sub-pathway: pyridoxal 5'-phosphate from pyridoxamine 5'-phosphate
Step 1 of 1: Pyridoxine/pyridoxamine 5'-phosphate oxidase, gene pdxH (AHA_1408), UniProt A0KI46, EC 1.4.3.5
  pyridoxamine 5'-phosphate + O2 + H2O = pyridoxal 5'-phosphate + H2O2 + NH4(+) [RHEA:15817]
  pyridoxine 5'-phosphate + O2 = pyridoxal 5'-phosphate + H2O2 [RHEA:15149]
  Cofactors: FMN
  Evidence for the pathway: by sequence model

Sub-pathway: pyridoxal 5'-phosphate from pyridoxine 5'-phosphate
Step 1 of 1: Pyridoxine/pyridoxamine 5'-phosphate oxidase, gene pdxH (AHA_1408), UniProt A0KI46, EC 1.4.3.5
  pyridoxamine 5'-phosphate + O2 + H2O = pyridoxal 5'-phosphate + H2O2 + NH4(+) [RHEA:15817]
  pyridoxine 5'-phosphate + O2 = pyridoxal 5'-phosphate + H2O2 [RHEA:15149]
  Cofactors: FMN
  Evidence for the pathway: by sequence model
